MNXR194460: reaction in the MetaNetX namespace

Reaction: beta-D-Gal-(1->3)-beta-D-GalNAc-(1->3)-alpha-D-Gal-(1->4)-beta-D-Gal-(1->4)-D-Glc + an N-acyl-sphingoid base = a globoside GalGb4Cer + H2O
Mass and charge balanced.

The same reaction in each source database:
- Rhea 65556: a globoside GalGb4Cer + H2O = beta-D-Gal-(1->3)-beta-D-GalNAc-(1->3)-alpha-D-Gal-(1->4)-beta-D-Gal-(1->4)-D-Glc + an N-acyl-sphingoid base
